Reaction catalysed:
- 2-(5-oxo-2,5-dihydrofuran-2-ylidene)acetate + H2O = 4-oxohex-2-enedioate + H(+)
Rhea reactions: 2-(5-oxo-2,5-dihydrofuran-2-ylidene)acetate + H2O = 4-oxohex-2-enedioate + H(+) (RHEA:12372)
Pathways recorded on its proteins:
- Aromatic compound metabolism; 3-chlorocatechol degradation (6)

Swiss-Prot proteins (17 in 16 organisms):
- Aquifex aeolicus (strain VF5): aq_1997 (O67802)
- Azospirillum brasilense: Q43914
- Cupriavidus pinatubonensis (strain JMP 134 / LMG 1197) (Cupriavidus necator (strain JMP 134)): tfdEI (P27136), tfdEII (P94136)
- Escherichia coli (strain K12): ysgA (P56262)
- Escherichia coli O157:H7: ysgA (Q8X8L4)
- Methylorubrum extorquens (strain ATCC 14718 / DSM 1338 / JCM 2805 / NCIMB 9133 / AM1) (Methylobacterium extorquens): MexAM1_META1p1735 (P71505)
- Pseudomonas knackmussii (strain DSM 6978 / CCUG 54928 / LMG 23759 / B13): clcD (P0A115)
- Pseudomonas putida (Arthrobacter siderocapsulatus): clcD (P0A114)
- Pseudomonas sp. (strain P51): tcbE (P27100)
- Rhodococcus opacus (Nocardia opaca): clcD (O67988)
- Saccharolobus solfataricus (strain ATCC 35092 / DSM 1617 / JCM 11322 / P2) (Sulfolobus solfataricus): SSO2087 (P95862)
- Saccharomyces cerevisiae (strain ATCC 204508 / S288c) (Baker's yeast): YDL086W (Q07505)
- Salmonella typhi: ysgA (Q8Z3B8)
- Salmonella typhimurium (strain LT2 / SGSC1412 / ATCC 700720): ysgA (Q9L6M9)
- Synechocystis sp. (strain ATCC 27184 / PCC 6803 / Kazusa): sll1298 (P73163)
- Yersinia pestis: YPO3787 (Q8ZAL4)

This is EC 3.1.1.45, carboxymethylenebutenolidase.
Other names: dienelactone hydrolase; maleylacetate enol-lactonase
Class: Hydrolases (EC 3.-.-.-) > Acting on ester bonds (EC 3.1.-.-) > Carboxylic ester hydrolases (EC 3.1.1.-)
